MNXR161356: Phospholipid: diacylglycerol acyltransferase (16:1(9Z)/16:1(9Z)/18:3(6Z,9Z,12Z))

Reaction: 1-14:0-2-lysophosphatidylcholine + Triacylglycerol (16:1(9Z)/16:1(9Z)/18:3(6Z,9Z,12Z)) = Phosphatidylcholine(14:0/18:3(6Z,9Z,12Z)) + 1,2-Diacyl-sn-glycerol (dihexadec-9-enoyl, n-C16:1)
Not balanced or not checked.
Compounds:
- 1-14:0-2-lysophosphatidylcholine (MNXM1091648; biggM:1agpc140)
- Triacylglycerol (16:1(9Z)/16:1(9Z)/18:3(6Z,9Z,12Z)) (MNXM1094198; biggM:tag1619Z1619Z183n6)
- Phosphatidylcholine(14:0/18:3(6Z,9Z,12Z)) (MNXM1093709; biggM:pc140183n6)
- 1,2-Diacyl-sn-glycerol (dihexadec-9-enoyl, n-C16:1) (MNXM3774; biggM:12dgr161), C35H64O5, charge 0, SMILES CCCCCCC=CCCCCCCCC(=O)OCC(CO)OC(=O)CCCCCCCC=CCCCCCC

The same reaction in each source database:
- BiGG PLDAGAT_HDE_HDE_GLNA_PC_1_c (Phospholipid: diacylglycerol acyltransferase (16:1(9Z)/16:1(9Z)/18:3(6Z,9Z,12Z))): 1-14:0-2-lysophosphatidylcholine + Triacylglycerol (16:1(9Z)/16:1(9Z)/18:3(6Z,9Z,12Z)) = 1,2-Diacyl-sn-glycerol (dihexadec-9-enoyl, n-C16:1) + Phosphatidylcholine(14:0/18:3(6Z,9Z,12Z))
